Caption: Alkylation damage on the leading (left half) and lagging (right half) strand template is repaired by a rad2, swi1, swi3 and swi7-1 dependent pathway leading to the formation of single-stranded regions behind but in close proximity to the progressing fork. These intermediates are detected by 2D-gel analysis below the y-arc for the wild-type strain (). The single-stranded regions lead to Holliday junction (HJ) formation either by formation of double-stranded breaks or by fork regression.
Paper: DNA Polymerase α (swi7) and the Flap Endonuclease Fen1 (rad2) Act Together in the S-Phase Alkylation Damage Response in S. pombe . Milana Koulintchenko, et al. PLoS One. 2012;7(10):e47091. PMC3469492, F10
Pathway figure: DNA Polymerase A (swi7) and the Flap Endonuclease Fen1 (rad2) Act Together in the S-Phase Alkylation Damage Response in S. pombe
